Pathway figure: Four different routes have been described for N2B drug delivery
Paper: Tailoring Formulations for Intranasal Nose-to-Brain Delivery: A Review on Architecture, Physico-Chemical Characteristics and Mucociliary Clearance of the Nasal Olfactory Mucosa. Stella Gänger, et al. Pharmaceutics. 2018 Sep;10(3):116. PMC6161189, F7

Caption: Four different routes have been described for N2B drug delivery. The extracellular pathway ① directs the drug to the CNS along the OSN (or trigeminal nerve which is not shown here) via bulk flow processes. For the intracellular route ② the drug is endocytosed and then shuttled to the CNS where it is finally exocytosed. ③ and ④ describe drug transport through or along supporting cells. The drug molecule can either be endocytosed by supporting cells or travel through the intercellular space. By travelling through the intercellular space ④ the drug has to pass tight junctions like zonula occludens (ZO), claudin (CL) and occludin (OC). It should be noted that intranasal drug delivery is rather a mixture of these different pathways than being limited to one only. Abbreviations: SUS: sustentacular cells; OSN: olfactory sensory neuron; OEC: olfactory ensheathing cell; GOB: globose basal cells; HBC: horizontal basal cells; BG: Bowman’s gland; CP: cribriform plate; OB: olfactory bulb.
